MNXR121136: N-acylneuraminate-9-phosphatase

Reaction: alpha-D-glucosamine 6-phosphate (MNXM1104065) + H2O (WATER) = beta-D-glucosamine (MNXM1105684) + H(+) (MNXM1) + phosphate (MNXM9)
Mass and charge balanced.
EC numbers: 3.1.3; 3.1.3.29 (N-acylneuraminate-9-phosphatase)

The same reaction in each source database:
- MetaCyc RXN-17745: D-glucosamine 6-phosphate + H2O => D-glucosamine + phosphate
- SABIO-RK 10401: H2O + Glucosamine 6-phosphate = Phosphate + Glucosamine
- ModelSEED rxn41630: H2O + D-Glucosamine phosphate = Phosphate + GLUM
